MNXR190841: reaction in the MetaNetX namespace

Reaction: (S)-carnitine (MNXM1105736) [side 1] = (S)-carnitine (MNXM1105736) [side 2]
Mass and charge balanced. Transport between compartments.
Compounds:
- (S)-carnitine (MNXM1105736; chebi:11060), C7H15NO3, charge 0, SMILES C[N+](C)(C)C[C@@H](O)CC(=O)[O-]

The same reaction in each source database:
- Rhea 35067: (S)-carnitine(out) = (S)-carnitine(in)
- VMH CRNrtx: L-Carnitine [cytosol] => L-Carnitine [peroxisome]
- VMH CRNt: L-Carnitine [extracellular] => L-Carnitine [cytosol]
- VMH CRNtex: L-Carnitine [extracellular] => L-Carnitine [periplasm]
- VMH CRNtim: L-Carnitine [mitochondrion] => L-Carnitine [cytosol]
- VMH r0002: L-Carnitine [cytosol] => L-Carnitine [endoplasmic reticulum]
